Schematic diagram representing the signaling pathway for BAR-mediated cardiac insulin resistance
β-Adrenergic Receptor and Insulin Resistance in the Heart. Supachoke Mangmool, et al. Biomol Ther (Seoul). 2017 Jan;25(1):44-56. PMC5207462, F4

Schematic diagram representing the signaling pathway for βAR-mediated cardiac insulin resistance. Agonist binding to β2ARs leads to the G protein-mediated activation of AC and cAMP generation. cAMP directly binds to and activates PKA. In β2AR signaling, PKA phosphorylates GRK2, which subsequently increases GRK2 activity. This leads to the inhibition of insulin-induced GLUT4 expression and the translocation of GLUT4 to the plasma membrane, thereby interfering with glucose uptake into cells and insulin-induced IRS1 phosphorylation. In β1AR signaling, PKA and PI3K activate Akt by phosphorylation at Ser 473, which in turn, phosphorylates the β subunit of insulin receptor (IRβ) at Thr residues. Tyrosine phosphorylation of IRβ inhibits insulin-induced tyrosine autophosphorylation of IRβ, leading to impairment of insulin signaling. These conditions lead to insulin resistance in the heart. Treatment with β-blockers antagonizes ISO-mediated insulin resistance in the heart.

Possible Mus musculus genes, matched automatically to the figure's text: ac, Grk2, Irs1
